ST18 (ST18 C2H2C-type zinc finger transcription factor)
Homo sapiens, CollecTRI

Content: signed transcription factor to target gene interactions collected from curated and text-mined resources

Targets with no sign in the literature, counted as activated by default (2):
- TNF (tumor necrosis factor): ExTRI; PMID 18676404
- IL6 (interleukin 6): ExTRI; PMID 18676404
